Category: muscarinic cholinergic
Organism: Homo sapiens
Source: HGNC, functional category of intercellular communication
Parent category: receptor

Members (5):
CHRM1, CHRM2, CHRM3, CHRM4, CHRM5